Curated chemical-gene interactions, Comparative Toxicogenomics Database
Organism: Mus musculus

Interactions in context:
- the compound inhibits the reaction [1-Methyl-4-phenylpyridinium results in increased activity of CASP3 protein] (PMID 20946892)
- the compound inhibits the reaction [1-Methyl-4-phenylpyridinium results in increased cleavage of PARP1 protein] (PMID 20946892)

Effects on cell and tissue processes:
- the compound inhibits the reaction [1-Methyl-4-phenylpyridinium results in increased cell death], in Neurons, Cell Line, Tumor (PMID 20946892)

Compound: 8-phenyl-6a,7,8,9,9a,10-hexahydro-6H-isoindolo(5,6-g)quinoxaline-7,9-dione (MeSH C556801)
